cmlc1 (ZFIN:ZDB-GENE-030522-1)
Organism: Danio rerio
Type: Gene Ontology causal activity model

Annotated activities:
- cmlc1 acts causally upstream of or within ventricular cardiac muscle cell development [mutant phenotype: PMID 18343897]
- cmlc1 acts causally upstream of or within cardiac muscle tissue development [mutant phenotype: PMID 18343897]
- cmlc1 acts causally upstream of or within heart morphogenesis [mutant phenotype: PMID 19168438]
- cmlc1 acts causally upstream of or within heart contraction [mutant phenotype: PMID 19168438]
- cmlc1 acts causally upstream of or within sarcomere organization [mutant phenotype: PMID 18343897]
- cmlc1 acts causally upstream of or within ventricular cardiac myofibril assembly [mutant phenotype: PMID 19168438]